Type: protein
Organism: Homo sapiens

Targets:
- [this protein] up-regulates the activity of PTK2 (indirect). PMID 15688067
- [this protein] is a component of Av/b6 integrin (complex). PMID 16988024

Regulator: ITGB6
Identifier: P18564
Protein name: Integrin beta-6